TSC1/TSC2 in the canonical Beta-catenin signaling pathway
Aberrant β-Catenin Signaling in Tuberous Sclerosis. Baldwin C. Mak, et al. Am J Pathol. 2005 Jul;167(1):107-116. PMC1603434, F6

Model of TSC1/TSC2 in the canonical β-catenin signaling pathway. See text for details.

Automatic matches of the figure's words to Homo sapiens gene names (unchecked): FRAT1, TSC2, CTNNB1
